A drug

## Properties
Formula: C32H29N5O2
Exact mass: 515.2321
Mol weight: 515.60

## Efficacy
Antineoplastic, Protein kinase C inhibitor

## Targets
PRKCB

## Pathways of the targets
Ras signaling pathway (hsa04014)
Pathways in cancer (hsa05200)

This drug is Enzastaurin (USAN/INN).
KEGG drug D11935

## Classification
Target-based classification of drugs > Protein kinases > Serine/threonine kinases > AGC group > PRKCB

## Comment
Chemical structure group: DG03140

## Cross-references
CAS: 170364-57-5
PubChem: 497620348
